GPR132 (G protein-coupled receptor 132)
Signalling relations curated in SPIKE. Organism: Homo sapiens.

- Member of: Rhodopsin-delta (family)